Pathway: L-proline biosynthesis
Organism: Treponema pallidum (strain DSM 117211 / Nichols)

Class: Amino-acid biosynthesis

Sub-pathway: L-glutamate 5-semialdehyde from L-glutamate
Step 1 of 2: Glutamate 5-kinase, gene proB (TP_0351), UniProt P74936, EC 2.7.2.11
  L-glutamate + ATP = L-glutamyl 5-phosphate + ADP [RHEA:14877]
  Location: Cytoplasm
  Evidence for the pathway: by sequence model
Step 2 of 2: Gamma-glutamyl phosphate reductase, gene proA (TP_0350), UniProt P74935, EC 1.2.1.41
  L-glutamate 5-semialdehyde + phosphate + NADP(+) = L-glutamyl 5-phosphate + NADPH + H(+) [RHEA:19541]
  Location: Cytoplasm
  Function: Catalyzes the NADPH-dependent reduction of L-glutamate 5-phosphate into L-glutamate 5-semialdehyde and phosphate. The product spontaneously undergoes cyclization to form 1-pyrroline-5-carboxylate.
  Evidence for the pathway: by sequence model

Sub-pathway: L-proline from L-glutamate 5-semialdehyde
Step 1 of 1: Pyrroline-5-carboxylate reductase, gene proC (TP_0797), UniProt P27771, EC 1.5.1.2
  L-proline + NADP(+) = (S)-1-pyrroline-5-carboxylate + NADPH + 2 H(+) [RHEA:14109] PMID:2188947
  L-proline + NAD(+) = (S)-1-pyrroline-5-carboxylate + NADH + 2 H(+) [RHEA:14105] PMID:2188947
  Location: Cytoplasm
  Evidence for the pathway: experimental (PMID:2188947)
